EPAC1 and PKA reduction of retinal inflammation
Organism: Homo sapiens. WikiPathways WP5440.
Classified as: protein kinase A (PKA) signaling pathway; diabetic retinopathy

Liu et al. (2022) note: "PKA and Epac1 regulated Nek7/NLRP3 signaling proteins. The schematic depicts the signaling pathway of PKA and Epac1 inhibition of Nek7 and NLRP3 signaling proteins to reduce retinal inflammation."

This pathway diagram was derived from https://pfocr.wikipathways.org/figures/PMC8762717__iovs-63-1-14-f009.html.

How the pathway is wired:
- EPAC1 (RAPGEF3) inhibits NEK7
- NEK7 stimulates NLRP3
- NLRP3 stimulates IL1B
- IL1B stimulates Retinal inflammation
- Retinal inflammation stimulates Diabetic retinopathy
- PKA inhibits NEK7

Also drawn, without a connecting line: PKA type I (PRKACA:PRKACB:PRKAR1A:PRKAR1B complex); PKA type II (PRKAR2B (PRKAR1B):PRKACA:PRKACB:PRKAR2A complex)

Members (9): NEK7, RAPGEF3, PRKACA, PRKACB, PRKAR1A, NLRP3, IL1B, PRKAR1B, PRKAR2A

Diagram labels: Legend; PKA; Mainly in cytosol; Mainly bound to membranes and microtubules
References:
- Liu L et al. (2022) PKA and Epac1 Reduce Nek7 to Block the NLRP3 Inflammasome Proteins in the Retinal Vasculature. Invest Ophthalmol Vis Sci. PMID 35006270